Miransertib
Mus musculus, Comparative Toxicogenomics Database, MeSH C000608559

Miransertib results in decreased phosphorylation of protein:
- Akt1 (PMID 31445927)

Miransertib results in increased expression of protein:
- Gpt (PMID 31445927)

Miransertib affects the susceptibility to protein:
- Fas (PMID 31445927)

Interactions in context:
- FAS protein affects the reaction [Miransertib results in increased expression of ALT protein] (PMID 31445927)
- [Galactosamine co-treated with Lipopolysaccharides] promotes the reaction [Miransertib results in increased expression of ALT protein] (PMID 31445927)

Effects on cell and tissue processes:
- Miransertib affects the reaction [TNF protein affects apoptotic process], in Liver, Hepatocytes (PMID 31445927)
- [Miransertib affects the susceptibility to FAS protein] which affects apoptotic process, in Hepatocytes, Cells, Cultured (PMID 31445927)
- Miransertib promotes the reaction [[Galactosamine co-treated with Lipopolysaccharides] results in increased apoptotic process], in Liver (PMID 31445927)
- Miransertib promotes the reaction [TNF protein results in increased apoptotic process], in Hepatocytes, Cells, Cultured (PMID 31445927)
- Miransertib affects the reaction [TNF protein affects cysteine-type endopeptidase activity], in Liver (PMID 31445927)
- Miransertib promotes the reaction [[Galactosamine co-treated with Lipopolysaccharides] results in increased cysteine-type endopeptidase activity], in Liver (PMID 31445927)
